Ciliatine (cpd02233) in ModelSEED biochemistry

formula C2H8NO3P, charge 0, mass 124.0; SMILES [NH3+]CCP(=O)([O-])O; InChIKey QQVDJLLNRSOCEL-UHFFFAOYSA-N

Synonyms: (2-Aminoethyl)phosphonate; (2-aminoethane)phosphonate; (2-aminoethyl)phosphonate; 2-AEPn; 2-Aminoethylphosphonate; 2-aminoethanephosphonate; 2-aminoethylphosphonate; 2-aminoethylphosphonic acid

KEGG C03557; MetaCyc CPD-1106; ChEBI 57418; BiGG 2ameph

Formed in:
- H+ + Phosphonoalanine => CO2 + Ciliatine (rxn02960)
- 2-Methylaminoethylphosphonate => Ciliatine (rxn02964)
- 2-Aminoethylphosphocholate => Ciliatine (rxn02966)
- H+ [outside] + Ciliatine [outside] <=> H+ [inside] + Ciliatine [inside] (rxn05725)
- H+ + Phosphonoacetaldehyde + Aminated-Amine-Donors <=> Ciliatine + Deaminated-Amine-Donors (rxn22969)
- H2O [inside] + ATP [inside] + Ciliatine [outside] => ADP [inside] + Phosphate [inside] + H+ [inside] + Ciliatine [inside] (rxn30453)
Consumed in:
- Pyruvate + Ciliatine <=> L-Alanine + Phosphonoacetaldehyde (rxn02900, EC 2.6.1.37)
- CTP + Ciliatine <=> PPi + CMPciliatine (rxn02961, EC 2.7.7.14)
- H2O2 + Ciliatine => Phosphate + H+ + Aminoethanol (rxn02962, EC 4.99.1.-)
- Ciliatine => 1-Hydroxy-2-aminoethylphosphonate (rxn02963, EC 1.1.99.-)
- O2 + 2-Oxoglutarate + Ciliatine => CO2 + Succinate + 1-Hydroxy-2-aminoethylphosphonate (rxn40458, EC 1.14.11.46)
- Acetyl-CoA + Ciliatine <=> CoA + H+ + (2-acetamidoethyl)phosphonate (rxn41700, EC 2.3.1.dd)